Category: repulsive guidance
Organism: Homo sapiens
Source: HGNC, functional category of intercellular communication
Parent category: receptor

Members (2):
1. HJV, RGMB